Pathway figure: Amino acid metabolism in pluripotency regulation
Paper: Cellular metabolism and homeostasis in pluripotency regulation. Kun Liu, et al. Protein Cell. 2020 Sep;11(9):630-640. PMC7452966, F1
Candidate Homo sapiens genes, from OCR of the figure and alias matching: PRMT5, TDH, MAT2A, EIF2A, PSAT1, ATF4, PSC, GLDC

Caption: Amino acid metabolism in pluripotency regulation. Threonine/methionine metabolism contribute to pluripotency regulation by providing SAM for DNA and histone methylation in PSCs. The threonine dehydrogenase TDH is highly expressed in mESCs, maintaining a high ratio of SAM/SAH that is correlated with high H3K4me3 levels. TDH expression is positively regulated by PRMT5 and negatively regulated by microRNA-9. Metabolism of glutamine and glucose regulates pluripotency through α-KG, which is a cofactor for Jumonji domain-containing histone demethylases (JMDH) and the ten-eleven translocation family of enzymes (TETs) that are involved in DNA demethylation. The cellular level of L-proline is fine-tuned by the amino acid starvation response (AAR) pathway Gcn2-Eif2α-Atf4. Excessive supplementation with L-proline leads to ESC differentiation. Appropriate intracellular synthesis of L-proline safeguards PSC pluripotency
